RNPC3 (RNA-binding region (RNP1, RRM) containing 3)
Signalling relations curated in SPIKE. Organism: Homo sapiens.

Interacts with: SMAD2 (Y2H) [PMID 15231748]; PRNP [PMID 18482256]